Organism: Homo sapiens

Steps, following the curated links (steps without a link are placed after those that make their inputs):

Reaction 1: ST3GAL1-4 transfers sialic acid to the T antigen at the alpha 3 position
Equation: CMP-Neu5Ac + T antigens → H+ + Sialyl-2,3 T antigens + CMP
Compartment: Golgi lumen
Catalyst: ST3GAL1-4 [Golgi membrane], beta-D-galactosyl-(1->3)-N-acetyl-beta-D-galactosaminide alpha-2,3- sialyltransferase activity (EC 2.4.3.2)
The human genes ST3GAL1-4 encode for sialyltransferases1-4 respectively (Shang et al. 1999, Kim et al. 1996, Kitagawa & Paulson 1993, Basu et al. 1993). They add silaic acid (Neu5Ac) onto the T antigen forming an alpha-3-sialyl O-glycan.
Where:
  CMP-Neu5Ac = CMP-N-acetyl-beta-neuraminate(2-)
  T antigens = any of T-antigen (MUC1), T-antigen (MUC12), T-antigen (MUC13), T-antigen (MUC15), T-antigen (MUC16), T-antigen (MUC17), T-antigen (MUC19), T-antigen (MUC2), T-antigen (MUC20), T-antigen (MUC21), T-antigen (MUC3A), T-antigen (MUC3B), T-antigen (MUC4), T-antigen (MUC5AC), T-antigen (MUC5B), T-antigen (MUC6), T-antigen (MUC7), T-antigen (MUCL1)
  T-antigen (MUC1): with O-(N-acetylamino)galactosyl-L-serine
  T-antigen (MUC12): with O-(N-acetylamino)galactosyl-L-serine
  T-antigen (MUC13): with O-(N-acetylamino)galactosyl-L-serine
  T-antigen (MUC15): with O-(N-acetylamino)galactosyl-L-serine
  T-antigen (MUC16): with O-(N-acetylamino)galactosyl-L-serine
  T-antigen (MUC17): with O-(N-acetylamino)galactosyl-L-serine
  T-antigen (MUC19): with O-(N-acetylamino)galactosyl-L-serine
  T-antigen (MUC2): with O-(N-acetylamino)galactosyl-L-serine
  T-antigen (MUC20): with O-(N-acetylamino)galactosyl-L-serine
  T-antigen (MUC21): with O-(N-acetylamino)galactosyl-L-serine
  T-antigen (MUC3A): with O-(N-acetylamino)galactosyl-L-serine
  T-antigen (MUC3B): with O-(N-acetylamino)galactosyl-L-serine
  T-antigen (MUC4): with O-(N-acetylamino)galactosyl-L-serine
  T-antigen (MUC5AC): with O-(N-acetylamino)galactosyl-L-serine
  T-antigen (MUC5B): with O-(N-acetylamino)galactosyl-L-serine
  T-antigen (MUC6): with O-(N-acetylamino)galactosyl-L-serine
  T-antigen (MUC7): with O-(N-acetylamino)galactosyl-L-serine
  T-antigen (MUCL1): with O-(N-acetylamino)galactosyl-L-serine
  Sialyl-2,3 T antigens = any of Sialyl-2,3 T-antigen (MUC1), Sialyl-2,3 T-antigen (MUC12), Sialyl-2,3 T-antigen (MUC13), Sialyl-2,3 T-antigen (MUC15), Sialyl-2,3 T-antigen (MUC16), Sialyl-2,3 T-antigen (MUC17), Sialyl-2,3 T-antigen (MUC19), Sialyl-2,3 T-antigen (MUC2), Sialyl-2,3 T-antigen (MUC20), Sialyl-2,3 T-antigen (MUC21), Sialyl-2,3 T-antigen (MUC3A), Sialyl-2,3 T-antigen (MUC3B), Sialyl-2,3 T-antigen (MUC4), Sialyl-2,3 T-antigen (MUC5AC), Sialyl-2,3 T-antigen (MUC5B), Sialyl-2,3 T-antigen (MUC6), Sialyl-2,3 T-antigen (MUC7), Sialyl-2,3 T-antigen (MUCL1)
  Sialyl-2,3 T-antigen (MUC1): with O-(N-acetylamino)galactosyl-L-serine
  Sialyl-2,3 T-antigen (MUC12): with O-(N-acetylamino)galactosyl-L-serine
  Sialyl-2,3 T-antigen (MUC13): with O-(N-acetylamino)galactosyl-L-serine
  Sialyl-2,3 T-antigen (MUC15): with O-(N-acetylamino)galactosyl-L-serine
  Sialyl-2,3 T-antigen (MUC16): with O-(N-acetylamino)galactosyl-L-serine
  Sialyl-2,3 T-antigen (MUC17): with O-(N-acetylamino)galactosyl-L-serine
  Sialyl-2,3 T-antigen (MUC19): with O-(N-acetylamino)galactosyl-L-serine
  Sialyl-2,3 T-antigen (MUC2): with O-(N-acetylamino)galactosyl-L-serine
  Sialyl-2,3 T-antigen (MUC20): with O-(N-acetylamino)galactosyl-L-serine
  Sialyl-2,3 T-antigen (MUC21): with O-(N-acetylamino)galactosyl-L-serine
  Sialyl-2,3 T-antigen (MUC3A): with O-(N-acetylamino)galactosyl-L-serine
  Sialyl-2,3 T-antigen (MUC3B): with O-(N-acetylamino)galactosyl-L-serine
  Sialyl-2,3 T-antigen (MUC4): with O-(N-acetylamino)galactosyl-L-serine
  Sialyl-2,3 T-antigen (MUC5AC): with O-(N-acetylamino)galactosyl-L-serine
  Sialyl-2,3 T-antigen (MUC5B): with O-(N-acetylamino)galactosyl-L-serine
  Sialyl-2,3 T-antigen (MUC6): with O-(N-acetylamino)galactosyl-L-serine
  Sialyl-2,3 T-antigen (MUC7): with O-(N-acetylamino)galactosyl-L-serine
  Sialyl-2,3 T-antigen (MUCL1): with O-(N-acetylamino)galactosyl-L-serine
  CMP = cytidine 5'-monophosphate(2-)
  ST3GAL1-4 = any of ST3GAL1, ST3GAL2, ST3GAL3, ST3GAL4
Evidence (PubMed): 10504389, 8333853, 8611500, 8920913
Follows, from another pathway: C1GALT1 transfers Galactose to the Tn antigen forming Core 1 glycoproteins (T antigens)
Leads to: step 2

Reaction 2: ST6GALNAC3/4 transfers sialic acid to the sialyl T antigen to form the disialyl T antigen
Equation: CMP-Neu5Ac + Sialyl-2,3 T antigens → H+ + CMP + Disialyl T antigens
Compartment: Golgi lumen
Catalyst: ST6GALNAC3/4 [Golgi membrane], alpha-N-acetylneuraminyl-2,3-beta-galactosyl-1,3-N-acetyl-galactosaminide 6-alpha-sialyltransferase activity (EC 2.4.3.7)
The human genes ST6GALNAC3 and 4 encode GalNAc alpha-2,6-sialyltransferase III and IV respectively which can add sialic acid (Neu5Ac) to sialyl T antigen to produce a disialyl T antigen. ST6GALNAC4 is characterised (Harduin-Lepers et al. 2000) while ST6GALNAC3 is thought to perform a similar function based on sequence similarity.
Where:
  Disialyl T antigens = any of Disialyl T-antigen (MUC1), Disialyl T-antigen (MUC12), Disialyl T-antigen (MUC13), Disialyl T-antigen (MUC15), Disialyl T-antigen (MUC16), Disialyl T-antigen (MUC17), Disialyl T-antigen (MUC19), Disialyl T-antigen (MUC2), Disialyl T-antigen (MUC20), Disialyl T-antigen (MUC21), Disialyl T-antigen (MUC3A), Disialyl T-antigen (MUC3B), Disialyl T-antigen (MUC4), Disialyl T-antigen (MUC5AC), Disialyl T-antigen (MUC5B), Disialyl T-antigen (MUC6), Disialyl T-antigen (MUC7), Disialyl T-antigen (MUCL1)
  Disialyl T-antigen (MUC1): with O-(N-acetylamino)galactosyl-L-serine
  Disialyl T-antigen (MUC12): with O-(N-acetylamino)galactosyl-L-serine
  Disialyl T-antigen (MUC13): with O-(N-acetylamino)galactosyl-L-serine
  Disialyl T-antigen (MUC15): with O-(N-acetylamino)galactosyl-L-serine
  Disialyl T-antigen (MUC16): with O-(N-acetylamino)galactosyl-L-serine
  Disialyl T-antigen (MUC17): with O-(N-acetylamino)galactosyl-L-serine
  Disialyl T-antigen (MUC19): with O-(N-acetylamino)galactosyl-L-serine
  Disialyl T-antigen (MUC2): with O-(N-acetylamino)galactosyl-L-serine
  Disialyl T-antigen (MUC20): with O-(N-acetylamino)galactosyl-L-serine
  Disialyl T-antigen (MUC21): with O-(N-acetylamino)galactosyl-L-serine
  Disialyl T-antigen (MUC3A): with O-(N-acetylamino)galactosyl-L-serine
  Disialyl T-antigen (MUC3B): with O-(N-acetylamino)galactosyl-L-serine
  Disialyl T-antigen (MUC4): with O-(N-acetylamino)galactosyl-L-serine
  Disialyl T-antigen (MUC5AC): with O-(N-acetylamino)galactosyl-L-serine
  Disialyl T-antigen (MUC5B): with O-(N-acetylamino)galactosyl-L-serine
  Disialyl T-antigen (MUC6): with O-(N-acetylamino)galactosyl-L-serine
  Disialyl T-antigen (MUC7): with O-(N-acetylamino)galactosyl-L-serine
  Disialyl T-antigen (MUCL1): with O-(N-acetylamino)galactosyl-L-serine
  ST6GALNAC3/4 = any of ST6GALNAC4, ST6GALNAC3
Evidence (PubMed): 11062056

Reaction 3: ST6GALNAC2 transfers sialic acid to Core 1 mucins
Equation: CMP-Neu5Ac + T antigens → H+ + CMP + Sialyl-2,6 T antigens
Compartment: Golgi lumen
Catalyst: ST6GALNAC2 [Golgi membrane], sialyltransferase activity (EC 2.4.99)
The human gene ST6GALNAC2 encodes GalNAc alpha-2,6-sialyltransferase II which mediates the transfer of sialic acid (Neu5Ac) onto the T antigen (Samyn-Petit et al. 2000).
Where:
  Sialyl-2,6 T antigens = any of Sialyl T-antigen (MUC1), Sialyl T-antigen (MUC12), Sialyl T-antigen (MUC13), Sialyl T-antigen (MUC15), Sialyl T-antigen (MUC16), Sialyl T-antigen (MUC17), Sialyl T-antigen (MUC19), Sialyl T-antigen (MUC2), Sialyl T-antigen (MUC20), Sialyl T-antigen (MUC21), Sialyl T-antigen (MUC3A), Sialyl T-antigen (MUC3B), Sialyl T-antigen (MUC4), Sialyl T-antigen (MUC5AC), Sialyl T-antigen (MUC5B), Sialyl T-antigen (MUC6), Sialyl T-antigen (MUC7), Sialyl T-antigen (MUCL1)
  Sialyl T-antigen (MUC1): with O-(N-acetylamino)galactosyl-L-serine
  Sialyl T-antigen (MUC12): with O-(N-acetylamino)galactosyl-L-serine
  Sialyl T-antigen (MUC13): with O-(N-acetylamino)galactosyl-L-serine
  Sialyl T-antigen (MUC15): with O-(N-acetylamino)galactosyl-L-serine
  Sialyl T-antigen (MUC16): with O-(N-acetylamino)galactosyl-L-serine
  Sialyl T-antigen (MUC17): with O-(N-acetylamino)galactosyl-L-serine
  Sialyl T-antigen (MUC19): with O-(N-acetylamino)galactosyl-L-serine
  Sialyl T-antigen (MUC2): with O-(N-acetylamino)galactosyl-L-serine
  Sialyl T-antigen (MUC20): with O-(N-acetylamino)galactosyl-L-serine
  Sialyl T-antigen (MUC21): with O-(N-acetylamino)galactosyl-L-serine
  Sialyl T-antigen (MUC3A): with O-(N-acetylamino)galactosyl-L-serine
  Sialyl T-antigen (MUC3B): with O-(N-acetylamino)galactosyl-L-serine
  Sialyl T-antigen (MUC4): with O-(N-acetylamino)galactosyl-L-serine
  Sialyl T-antigen (MUC5AC): with O-(N-acetylamino)galactosyl-L-serine
  Sialyl T-antigen (MUC5B): with O-(N-acetylamino)galactosyl-L-serine
  Sialyl T-antigen (MUC6): with O-(N-acetylamino)galactosyl-L-serine
  Sialyl T-antigen (MUC7): with O-(N-acetylamino)galactosyl-L-serine
  Sialyl T-antigen (MUCL1): with O-(N-acetylamino)galactosyl-L-serine
Evidence (PubMed): 10742600
Follows, from another pathway: C1GALT1 transfers Galactose to the Tn antigen forming Core 1 glycoproteins (T antigens)

Reaction 4: ST6GAL1 transfers sialic acid to Tn antigens to form sTn antigens
Equation: CMP-Neu5Ac + Tn antigens → Sialyl Tn antigens + H+ + CMP
Compartment: Golgi lumen
Catalyst: ST6GAL1 [Golgi membrane], beta-galactoside alpha-2,6-sialyltransferase activity (EC 2.4.3.1)
Beta-galactoside alpha-2,6-sialyltransferase 1 (ST6GAL1) transfers sialic acid (Neu5Ac) from the donor CMP-Neu5Ac to galactose-containing acceptor substrates such as Tn antigens (Stamenkovic et al. 1990, Marcos et al. 2004). The resultant sialyl Tn antigens are highly expressed in several human carcinomas and are associated with carcinoma aggressiveness and poor prognosis (Sewell et al. 2006, Lakshmanan et al. 2021).
Where:
  Tn antigens = any of GalNAc-MUC1(24-1255), GalNAc-MUC12, GalNAc-MUC13, GalNAc-MUC15, GalNAc-MUC16, GalNAc-MUC17, Tn antigen (MUC19), GalNAc-MUC2, GalNAc-MUC20, GalNAc-MUC21, GalNAc-MUC3A, Tn antigen (MUC3B), GalNAc-MUC4, GalNAc-MUC5AC, Tn antigen (MUC5B), Tn antigen (MUC6), GalNAc-MUC7, GalNAc-MUCL1
  GalNAc-MUC1(24-1255): with O-(N-acetylamino)galactosyl-L-serine
  GalNAc-MUC12: with O-(N-acetylamino)galactosyl-L-serine
  GalNAc-MUC13: with O-(N-acetylamino)galactosyl-L-serine
  GalNAc-MUC15: with O-(N-acetylamino)galactosyl-L-serine
  GalNAc-MUC16: with O-(N-acetylamino)galactosyl-L-serine
  GalNAc-MUC17: with O-(N-acetylamino)galactosyl-L-serine
  Tn antigen (MUC19): with O-(N-acetylamino)galactosyl-L-serine
  GalNAc-MUC2: with O-(N-acetylamino)galactosyl-L-serine
  GalNAc-MUC20: with O-(N-acetylamino)galactosyl-L-serine
  GalNAc-MUC21: with O-(N-acetylamino)galactosyl-L-serine
  GalNAc-MUC3A: with O-(N-acetylamino)galactosyl-L-serine
  Tn antigen (MUC3B): with O-(N-acetylamino)galactosyl-L-serine
  GalNAc-MUC4: with O-(N-acetylamino)galactosyl-L-serine
  GalNAc-MUC5AC: with O-(N-acetylamino)galactosyl-L-serine
  Tn antigen (MUC5B): with O-(N-acetylamino)galactosyl-L-serine
  Tn antigen (MUC6): with O-(N-acetylamino)galactosyl-L-serine
  GalNAc-MUC7: with O-(N-acetylamino)galactosyl-L-serine
  GalNAc-MUCL1: with O-(N-acetylamino)galactosyl-L-serine
  Sialyl Tn antigens = any of Sialyl Tn antigen (MUCL1), Sialyl Tn antigen (MUC1), Sialyl Tn antigen (MUC12), Sialyl Tn antigen (MUC13), Sialyl Tn antigen (MUC15), Sialyl Tn antigen (MUC16), Sialyl Tn antigen (MUC17), Sialyl Tn antigen (MUC19), Sialyl Tn antigen (MUC2), Sialyl Tn antigen (MUC20), Sialyl Tn antigen (MUC21), Sialyl Tn antigen (MUC3A), Sialyl Tn antigen (MUC3B), Sialyl Tn antigen (MUC4), Sialyl Tn antigen (MUC5AC), Sialyl Tn antigen (MUC5B), Sialyl Tn antigen (MUC6), Sialyl Tn antigen (MUC7)
  Sialyl Tn antigen (MUCL1): with O-(N-acetylamino)galactosyl-L-serine
  Sialyl Tn antigen (MUC1): with O-(N-acetylamino)galactosyl-L-serine
  Sialyl Tn antigen (MUC12): with O-(N-acetylamino)galactosyl-L-serine
  Sialyl Tn antigen (MUC13): with O-(N-acetylamino)galactosyl-L-serine
  Sialyl Tn antigen (MUC15): with O-(N-acetylamino)galactosyl-L-serine
  Sialyl Tn antigen (MUC16): with O-(N-acetylamino)galactosyl-L-serine
  Sialyl Tn antigen (MUC17): with O-(N-acetylamino)galactosyl-L-serine
  Sialyl Tn antigen (MUC19): with O-(N-acetylamino)galactosyl-L-serine
  Sialyl Tn antigen (MUC2): with O-(N-acetylamino)galactosyl-L-serine
  Sialyl Tn antigen (MUC20): with O-(N-acetylamino)galactosyl-L-serine
  Sialyl Tn antigen (MUC21): with O-(N-acetylamino)galactosyl-L-serine
  Sialyl Tn antigen (MUC3A): with O-(N-acetylamino)galactosyl-L-serine
  Sialyl Tn antigen (MUC3B): with O-(N-acetylamino)galactosyl-L-serine
  Sialyl Tn antigen (MUC4): with O-(N-acetylamino)galactosyl-L-serine
  Sialyl Tn antigen (MUC5AC): with O-(N-acetylamino)galactosyl-L-serine
  Sialyl Tn antigen (MUC5B): with O-(N-acetylamino)galactosyl-L-serine
  Sialyl Tn antigen (MUC6): with O-(N-acetylamino)galactosyl-L-serine
  Sialyl Tn antigen (MUC7): with O-(N-acetylamino)galactosyl-L-serine
Evidence (PubMed): 15466199, 16319059, 33792183, 2373995
Follows, from another pathway: Addition of GalNAc to mucins to form the Tn antigen

Members (26): MUC1, MUC12, MUC13, MUC15, MUC16, MUC17, MUC19, MUC2, MUC20, MUC21, MUC3A, MUC3B, MUC4, MUC5AC, MUC5B, MUC6, MUC7, MUCL1, ST3GAL1, ST3GAL2, ST3GAL3, ST3GAL4, ST6GAL1, ST6GALNAC2, ST6GALNAC3, ST6GALNAC4

These steps make up the pathway: Termination of O-glycan biosynthesis
Reactome R-HSA-977068; GO: protein O-linked glycosylation via N-acetylgalactosamine (GO:0016266)

Parent pathway: O-linked glycosylation of mucins

O-glycan biosynthesis can be terminated (or modified) by the addition of sialic acid residues on Core 1 and 2 glycoproteins by sialyltransferases (Varki et al. 2009).
Evidence (PubMed): 20301246